SNORD108 (Homo sapiens): relations recorded in Comparative Toxicogenomics Database

SNORD108 is affected by O-methyleugenol [PMID 32234424]; aflatoxin B1 [PMID 27153756].